L-tryptophan biosynthesis in Gluconacetobacter diazotrophicus (strain ATCC 49037 / DSM 5601 / CCUG 37298 / CIP 103539 / LMG 7603 / PAl5)

Class: Amino-acid biosynthesis

Sub-pathway: L-tryptophan from chorismate
Step 5 of 5: Tryptophan synthase alpha chain, gene trpA (GDI1254), UniProt A9HE84, EC 4.2.1.20
  (1S,2R)-1-C-(indol-3-yl)glycerol 3-phosphate + L-serine = D-glyceraldehyde 3-phosphate + L-tryptophan + H2O [RHEA:10532]
  Evidence for the pathway: by sequence model
